Target: DCP1A
Organism: Homo sapiens
Identifier: Q9NPI6
Protein name: mRNA-decapping enzyme 1A

Regulation collected from pathway and interaction resources:
1. MAPK8 (Mitogen-activated protein kinase 8) acts on DCP1A [PhosphoSite, iPTMnet; PMID 21859862, 23300942]
2. Signalling regulators without a cited paper, each activates DCP1A: EP300, FGFR4 [Wang]; NEK6, PAK4 [PhosphoNetworks, Wang]
3. Phosphorylation at Ser315 by MAPK8 [PhosphoSite]
4. Binding partners, no direction known: BAG4 [HINT, IntAct, Lit-BM-17; PMID 26496610, 33961781, 25036637, 24778252]; DCP1A [DIP, HINT, IntAct, Lit-BM-17; PMID 19966221, 16364915, 23085078]; DCP1B [HINT, IntAct, SPIKE; PMID 16364915, 19966221, 35271311, 17145710]; DCP2 [HINT, HPRD, IntAct, Lit-BM-17, SPIKE; PMID 12417715, 16364915, 19966221, 23085078, 24510189, 26496610, 33961781, 15231747, 24778252, 25036637, 26186194, 17145710]; DDX6 [HINT, IntAct, SPIKE; PMID 16364915, 19966221, 26496610, 33961781, 35271311, 17145710]; EDC3 [HINT, HuRI, IntAct, SPIKE; PMID 16364915, 19966221, 26496610, 33961781, 35271311, 27107012, 32296183, 17145710]; EDC4 [HINT, IntAct, SPIKE; PMID 16364915, 19966221, 24510189, 26496610, 35271311, 17145710]; FHL2 [HuRI, IntAct; PMID 25416956, 31515488, 32296183]; NAA38 [HPRD, SPIKE; PMID 15231747, 17145710]; NSMAF [DIP, Lit-BM-17; PMID 26133670]; PNRC2 [DIP, HINT, HuRI, IntAct; PMID 23085078, 19150429, 24510189, 33961781, 25416956, 31515488, 32296183]; SMAD4 [Cui2007, HINT, HPRD, IntAct, Lit-BM-17, NetPath, SPIKE, Wang; PMID 11836524, 31467278, 15231748, 27107012, 25609649, 12023040, 16189514]; UPF1 [HINT, HPRD, IntAct, SPIKE; PMID 12417715, 16364915, 19150429, 18423202, 17145710]; YWHAG [HINT, HPRD; PMID 33961781, 35271311, 15324660]; YWHAZ [HINT, SPIKE; PMID 15161933, 35271311]

Intercellular roles and location: intracellular
NetPath pathways: Transforming growth factor beta (TGF-beta) receptor